iJN1463: Cofactor and Prosthetic Group Biosynthesis, Vitamin B6 Metabolism
Organism: Pseudomonas putida KT2440
10 reactions and 9 genes.

reaction | equation | compartment | EC | gene rule | PMID
PYDAMK: Pyridoxamine kinase | ATP + Pyridoxamine => ADP + H+ + Pyridoxamine 5'-phosphate | cytosol | 2.7.1.35 | pdxY | -
PYAM5PO: Pyridoxamine 5'-phosphate oxidase | H2O + O2 + Pyridoxamine 5'-phosphate => Hydrogen peroxide + Ammonium + Pyridoxal 5'-phosphate | cytosol | 1.4.3.5 | pdxH | -
PYDXK: Pyridoxal kinase | ATP + Pyridoxal => ADP + H+ + Pyridoxal 5'-phosphate | cytosol | 2.7.1.35 | pdxY | -
PYDXNK: Pyridoxine kinase | ATP + Pyridoxine => ADP + H+ + Pyridoxine 5'-phosphate | cytosol | 2.7.1.35 | pdxY | -
PDX5POi: Pyridoxine 5'-phosphate oxidase | O2 + Pyridoxine 5'-phosphate => Hydrogen peroxide + Pyridoxal 5'-phosphate | cytosol | 1.4.3.5 | pdxH | -
E4PD: Erythrose 4-phosphate dehydrogenase | D-Erythrose 4-phosphate + H2O + NAD+ <=> 4-Phospho-D-erythronate + 2 H+ + NADH | cytosol | 1.2.1.72 | epd | -
PERD: Erythronate 4-phosphate (4per) dehydrogenase | 4-Phospho-D-erythronate + NAD+ <=> H+ + NADH + 2-Oxo-3-hydroxy-4-phosphobutanoate | cytosol | 1.1.1.290 | pdxB | -
OHPBAT: O-Phospho-4-hydroxy-L-threonine:2-oxoglutarate aminotransferase | L-Glutamate + 2-Oxo-3-hydroxy-4-phosphobutanoate <=> 2-Oxoglutarate + O-Phospho-4-hydroxy-L-threonine | cytosol | 2.6.1.52 | serC | -
PDX5PS: Pyridoxine 5'-phosphate synthase | 1-deoxy-D-xylulose 5-phosphate + NAD+ + O-Phospho-4-hydroxy-L-threonine => CO2 + 2 H2O + H+ + NADH + Pyridoxine 5'-phosphate + Phosphate | cytosol | - | pdxA and pdxJ | -
4HTHRS: 4-Hydroxy-L-threonine synthase | H2O + O-Phospho-4-hydroxy-L-threonine => 4-Hydroxy-L-threonine + Phosphate | cytosol | 4.2.3.1 | thrC or PP_0662 | -

Genes: serC, pdxH, pdxA, pdxJ, pdxB, pdxY, epd, thrC, PP_0662